Schematic presentation of the ATM-NFKB connection in adaptive radioresistance
ATM-NF-κB Connection as a Target for Tumor Radiosensitization. Kazi Mokim Ahmed, et al. Curr Cancer Drug Targets. ;7(4):335-342. PMC4156318, S1

Schematic presentation of the ATM-NF-κB connection in adaptive radioresistance. In chronic response (cells with pre-irradiation), ATM interacts directly with NF-κB subunits p65 and p50, resulting in the induction of both activity and expression of NF-κB. This event causes the interaction of p65 with MEK/ERK, resulting MEK/ERK inhibition. Therefore, ATM-mediated negative regulation of NF-κB on MEK/ERK pathway may cause increased cell survival under the genotoxic conditions of a long-term therapeutic irradiation.

Candidate Homo sapiens genes, from OCR of the figure and alias matching: EIF2AK3, MAP2K2, MAP2K1, ATM
